Reaction: (5Z)-tetradecenoyl-CoA + H2O = cis-tetradec-5-enoic acid + CoA
Mass and charge balanced.

The same reaction in each source database:
- BiGG: Coenzyme A + H+ + 5Z-Tetradecenoic Acid = H2O H2O + 5Z-Tetradecenoyl Coenzyme A
- VMH: Water + 5Z-tetradecenoyl-CoA => h + Coenzyme A + 5Z-Tetradecenoic acid

Names: Palmitoyl Coenzyme A Hydrolase

Source identifiers: BiGG HMR_0210, VMH HMR_0210
MetaNetX MNXR158263
